MNXR177068: RXN-8083.c

Reaction: beta-amyrin (MNXM1077) + H(+) (MNXM1) + O2 (MNXM735438) + NADPH (MNXM738702) = NADP(+) (MNXM5) + sophoradiol (MNXM736973) + H2O (WATER)
Mass and charge balanced.
EC numbers: 1.14.13.-

The same reaction in each source database:
- ModelSEED rxn24600 (RXN-8083.c): NADPH + O2 + H+ + beta-Amyrin = H2O + NADP + Sophoradiol
